SEED subsystem: Multidrug Resistance Efflux Pumps

Bacteria can resist to antibiotics by active exportation mediated by membrane transporters called efflux pumps. These proteins can be specific of a class of antibiotics or responsible for multidrug resistance (MDR). Energy required by efflux pumps can be provided by transmembrane electrochemical gradient of protons (MFS, RND, SMR families) or sodium ions (MATE family) or by ATP hydrolysis (ABC family).
In Gram-negative bacteria, efflux transporters usually are organized as multicomponent systems in which the efflux pump located in the inner membrane works in conjunction with a periplasmic fusion protein and an outer membrane factor. The most frequently encountered pumps are of the RND-type such as AcrB in Escherichia coli or MexB in Pseudomonas aeruginosa. In Gram-positive bacteria, efflux is solely mediated by the pump protein, so described with MFS pumps such as NorA or QacA in Staphylococcus aureus and PmrA in Streptococcus pneumoniae. Efflux transporters have also been described in mycobacteria.
It is now understood that these efflux pumps also have a physiological role. They can confer resistance to natural substances produced by the host, including bile, hormones and host-defence molecules. In addition, some efflux pumps of the resistance nodulation division (RND) family have been shown to have a role in the colonization and the persistence of bacteria in the host. So, they have roles in bacterial pathogenicity.

===========VARIANTS:==================

1.1 – organism possesses functional RND family MDR Pump;
1.2 – organism possesses functional MATE family MDR efflux pump;
1.12 - functional RND family MDR Pump + MATE MDR efflux pump;
1.3 –functional ABC superfamily efflux transport system;
1.4 – Major facilitator superfamily (MFS) multidrug-efflux transporter
1.1234 - all listed above

Literature:
Multidrug-resistance efflux pumps - not just for resistance. Piddock LJ Nature reviews. Microbiology 2006 Aug, PMID 16845433
Clinically relevant chromosomally encoded multidrug resistance efflux pumps in bacteria. Piddock LJ Clinical microbiology reviews 2006 Apr, PMID 16614254
Phylogeny of multidrug transporters. Saier MH Jr Seminars in cell & developmental biology 2001 Jun, PMID 11428913